# INSC
Organism: Homo sapiens
Identifier: Q1MX18
Protein name: Protein inscuteable homolog

Regulation collected from pathway and interaction resources:
- AR (Androgen receptor) regulates transcription of INSC [HTRIdb; PMID 20610535]
- Binding partners, no direction known: GPSM2 [HINT, HPRD, HuRI, IntAct; PMID 22074847, 33961781, 16458856, 32296183]

Intercellular roles and location: intracellular